Reaction: Hexanoyl-CoA + Z-Lys-OMe <-> Coenzyme A + N6-Hexanoyl Z-Lys-OMe (SABIO-RK)

Mycobacterium tuberculosis: Acyltransferases (EC 2.3.1), mbtK (P9WK15). Source: A genetic locus required for iron acquisition in Mycobacterium tuberculosis (PMID 16461464).
  - Z-Lys-OMe + Hexanoyl-CoA => N6-Hexanoyl Z-Lys-OMe + Coenzyme A; recombinant; pH 8, 30 °C; concentration(unknown compound) 2e-05 M, Km(Hexanoyl-CoA) 0.0001662 M, concentration(Z-Lys-OMe) 0.001 M, concentration(Hexanoyl-CoA) 1.5e-05 to 0.0004 M